Serpina7
Organism: Mus musculus
Protein name: Thyroxine-binding globulin

Receptors in cell-cell communication lists:
Slc16a2 (Monocarboxylate transporter 8): listed by Baccin 2020, Cain 2020, LIANA mouse consensus, Skelly 2018; secreted ligand; curators' verdict: not expressed; PMID 12871948